Relations of Homo sapiens CCNDBP1 in Comparative Toxicogenomics Database, through Pathway Commons
Gene-to-gene relations here were derived automatically, often by joining two papers through a shared chemical. They need not mean that one gene acts on the other.

CCNDBP1 has its state changed by AQP7 [PMID 11972053, 32406909]; AQP9 [PMID 11972053, 19341753, 32406909]; AS3MT [PMID 28537708, 32406909]; CTSL [PMID 23968587, 32406909]; GSTO1 [PMID 16930657, 32406909]; PNP [PMID 12928150, 19248796, 32406909]; SLCO1B1 [PMID 16479312, 32406909].
CCNDBP1 is affected by 17beta-estradiol [PMID 23019147, 31614463]; 5-aza-2'-deoxycytidine [PMID 23300844]; Copper [PMID 20931265]; aflatoxin B1 [PMID 27153756]; aldehyde [PMID 25014914]; all-trans-retinoic acid [PMID 23724009, 33167477]; aristolochic acid A [PMID 33212167]; arsenite(3-) [PMID 32406909]; butanal [PMID 26079696]; cannabidiol [PMID 27918106]; cisplatin [PMID 23300844]; copper(II) sulfate [PMID 19549813]; dicrotophos [PMID 28302478]; methyl methanesulfonate [PMID 23649840]; pentanal [PMID 26079696]; temozolomide [PMID 31758290]; testosterone [PMID 33359661]; thiosemicarbazone [PMID 20931265]; urethane [PMID 28818685]; valproic acid [PMID 25979313, 29154799].
CCNDBP1 is in a complex with G3BP1.